Ortholog: multicomponent K+:H+ antiporter subunit A
KEGG ortholog K05559
Symbol: phaA

## Functional classification
- KEGG Orthology (KO) > Brite Hierarchies > Protein families: signaling and cellular processes > Transporters
- Transporters > Other transporters > Electrochemical potential-driven transporters

## Genes in model organisms
- Pseudomonas aeruginosa PAO1: PA1054

## Cross-references
- COG: COG1009
- TC: 2.A.63.1

## References
- Yamaguchi T et al. pH-dependent regulation of the multi-subunit cation/proton antiporter Pha1 system from Sinorhizobium meliloti. Microbiology 155:2750-6 (2009) PMID:19460820
- Putnoky P et al. The pha gene cluster of Rhizobium meliloti involved in pH adaptation and symbiosis encodes a novel type of K+ efflux system. Mol Microbiol 28:1091-101 (1998) PMID:9680201
